MNXR156320: 2 Aminoethyl phosphonate exchange

Reaction: 2 Aminoethyl phosphonate (MNXM1091686) [side 1] = 2 Aminoethyl phosphonate (MNXM1091686) [side 2]
Mass and charge balanced. Transport between compartments.
Compounds:
- 2 Aminoethyl phosphonate (MNXM1091686; biggM:2aeppn)

The same reaction in each source database:
- BiGG EX_2aeppn_e (2 Aminoethyl phosphonate exchange): 2 Aminoethyl phosphonate [model boundary] = 2 Aminoethyl phosphonate [extracellular]
